TMEM219 (Homo sapiens): relations recorded in Comparative Toxicogenomics Database
This database curates links between chemicals and genes. Its gene-to-gene pairs are inferred by rule, often only because both genes are linked to the same chemical, so the cited papers may not show a direct effect.

TMEM219 has its state changed by AQP7 [PMID 11972053, 32406909]; AQP9 [PMID 11972053, 19341753, 32406909]; AS3MT [PMID 28537708, 32406909]; CTSL [PMID 23968587, 32406909]; GSTO1 [PMID 16930657, 32406909]; PNP [PMID 12928150, 19248796, 32406909]; SLCO1B1 [PMID 16479312, 32406909].
TMEM219 is affected by 2-palmitoylglycerol [PMID 37199045]; arsenite(3-) [PMID 32406909]; atrazine [PMID 22378314]; benzo[a]pyrene [PMID 27901495]; crocidolite asbestos [PMID 29523930]; cyclosporin A [PMID 25562108]; doxorubicin [PMID 29803840]; temozolomide [PMID 31758290]; valproic acid [PMID 23179753, 25979313, 29154799].
TMEM219 is in a complex with G3BP1.